One subsystem of Smallbone2013 - Yeast metabolic model with linlog rate law (BioModels BIOMD0000000471), a genome-scale metabolic model of Saccharomyces cerevisiae S288C: 2 reactions.
The model assigns no subsystems; reactions are grouped by the KEGG pathway of their KEGG reaction, so a group may be only a fragment of its pathway.

- 1D-myo-inositol 1-phosphate ⇌ myo-inositol + phosphate in the cell. myo-inositol 1-phosphatase, no gene assigned. KEGG R01185.
- CDP-diacylglycerol + myo-inositol ⇌ 1-phosphatidyl-1D-myo-inositol + CMP in the cell. phosphatidylinositol synthase, no gene assigned. KEGG R01802.

Subsystem: Inositol phosphate metabolism